Organism: Streptococcaceae
Source: RegPrecise 3
Regulator type: Transcription factor
Regulation mode: repressor
Genomes: Streptococcus pyogenes M1 GAS (7 genes); Streptococcus pneumoniae TIGR4 (7 genes); Streptococcus agalactiae 2603V/R (7 genes); Streptococcus mutans UA159 (4 genes); Streptococcus uberis 0140J (5 genes); Lactococcus lactis subsp. cremoris SK11 (8 genes); Lactococcus lactis subsp. lactis Il1403 (8 genes); Streptococcus thermophilus CNRZ1066 (7 genes); Streptococcus mitis B6 (7 genes); Streptococcus sanguinis SK36 (6 genes); Streptococcus suis 05ZYH33 (10 genes); Streptococcus gordonii str. Challis substr. CH1 (6 genes); Streptococcus dysgalactiae subsp. equisimilis GGS_124 (5 genes); Streptococcus equi subsp. zooepidemicus MGCS10565 (7 genes); Streptococcus gallolyticus UCN34 (7 genes)
Most common sites: TTTTTCTTGACTATTTTTGACCAA, TAAAGTTTGACCATTTTTGACTAA, TTTTTCTTGACTATTTCTGACCAA, TTTTGTTTGACCTTTACTGACCTT, TAGAATTTGACTATTTTTGACCTT, AAAAATTTGACCTTTTTTGACCAA

Regulated gene orthologs, most conserved first:
- clpP (ATP-dependent Clp protease proteolytic subunit (EC 3.4.21.92)): 15 of 15 genomes (SPy0395, SP_0746, SAG1585, SMU.1672, SUB0429, LACR_0700, L72391, str0356, smi_1417, SSA_1731, SSU05_1551, SGO_1632, SDEG_0439, Sez_1614, GALLO_1763)
- groS (Heat shock protein 60 family co-chaperone GroES): 15 of 15 genomes (SPy2072, SP_1907, SAG2075, SMU.1955, SUB1742, LACR_0439, L198515, str0203, smi_0481, SSA_0225, SSU05_0147, SGO_1886, SDEG_2041, Sez_0145, GALLO_0124)
- groL (Heat shock protein 60 family chaperone GroEL): 15 of 15 genomes (SPy2070, SP_1906, SAG2074, SMU.1954, SUB1741, LACR_0440, L198893, str0204, smi_0482, SSA_0226, SSU05_0148, SGO_1885, SDEG_2040, Sez_0146, GALLO_0125)
- clpE (ATP-dependent Clp protease, ATP-binding subunit ClpE): 14 of 15 genomes (SPy1509, SP_0820, SAG0488, SMU.562, SUB1281, LACR_0578, L0221, str0602, smi_0865, SSA_0669, SGO_0688, SDEG_1496, Sez_0605, GALLO_0612)
- ctsR (Stress and heat shock response transcriptional regulator CtsR, CtsR family): 12 of 15 genomes (SPy2074, SP_2195, SAG1829, LACR_0665, L0223, str0076, smi_2046, SSA_2200, SSU05_1976, SGO_1999, Sez_0139, GALLO_2164)
- clpC (ATP-dependent Clp protease ATP-binding subunit ClpC): 12 of 15 genomes (SPy2073, SP_2194, SAG1828, LACR_0666, L0222, str0077, smi_2045, SSA_2199, SSU05_1975, SGO_1998, Sez_0140, GALLO_2163)
- clpL (ATP-dependent Clp protease, ATP-binding subunit): 10 of 15 genomes (SPy0888, SP_0338, SAG1303, SUB0776, str1614, smi_1765, SSU05_0389, SDEG_0851, Sez_1072, GALLO_1249)
- yffA (Hypothetical protein): 2 of 15 genomes (LACR_0577, L150017)
- clpB (ATP-binding subunit of Clp protease and DnaK/DnaJ chaperones): 2 of 15 genomes (LACR_1612, L166407)

Regulog: CtsR - Streptococcaceae
Biological process: Heat shock response
Effector: Heat shock
Regulator family: CtsR
